Relations of Homo sapiens PNLIP in HumanCyc, through Pathway Commons
These relations were computed from reaction records, so a cited paper may support only one of the underlying steps.

PNLIP catalyses a step that follows the step catalysed by DGAT1 [PMID 10769148]; DGAT2 [PMID 10769148]; MOGAT1 [PMID 10769148]; MOGAT3 [PMID 10769148].
PNLIP catalyses a step that precedes the step catalysed by ADH7 [PMID 10769148]; AGK [PMID 10769148]; CEPT1 [PMID 10191259, 10769148]; DGAT1 [PMID 10769148]; DGAT2 [PMID 10769148]; DGKA [PMID 10769148]; DGKB [PMID 10769148]; DGKD [PMID 10769148]; DGKE [PMID 10769148]; DGKG [PMID 10769148]; DGKH [PMID 10769148]; DGKI [PMID 10769148]; DGKK [PMID 10769148]; DGKQ [PMID 10769148]; DGKZ [PMID 10769148]; HSD17B6 [PMID 10769148]; MOGAT1 [PMID 10769148]; MOGAT3 [PMID 10769148]; RBP4 [PMID 2444024, 10769148]; RDH16 [PMID 9677409, 10769148]; SDR16C5 [PMID 10769148, 18926804]; SELENOI [PMID 10769148, 17132865].